20alpha-Hydroxycholesterol
Organism: Homo sapiens

Receptors in cell-cell communication lists:
- RORC (Nuclear receptor ROR-gamma): listed by MetaLinksDB; metabolite binding; score 800